Reduced tidal volume leads to Decrease, Lung function
Key event relationship 2367, AOP-Wiki
Upstream event: Reduced tidal volume
Downstream event: Decrease, Lung function

Part of:
- Lung surfactant function inhibition leading to decreased lung function (AOP 302)